Automatic matches of the figure's words to Homo sapiens gene names (unchecked): CD19, EGFR, BAX, CCND1, PTEN, PDK1
Automatic matches of the figure's words to Mus musculus gene names (unchecked): Cd19, Egfr, Bax, Hif1a, Ccnd1, Pten, Pdk1

Caption: The active compounds of TCM and the Chinese herb formula act on the PI3K/Akt signaling pathway. GOD gegen qinlian decoction, TNSEs tounong powder, JSD, jiedu sangen decoction. The figure was created by Figdraw (https://www.figdraw.com/static/index.html#/)
Paper: Traditional Chinese medicine for colorectal cancer treatment: potential targets and mechanisms of action. Jin-Fang Chen, et al. Chin Med. 2023;18:14. PMC9923939, F1
Pathway figure: Traditional Chinese medicine for colorectal cancer treatment: potential targets and mechanisms of action
